A drug

Properties
  Formula: C22H25NO4S. HCl
  Exact mass: 435.1271
  Mol weight: 435.96

Efficacy
  Antiparkinsonian, Dopamine D1 receptor agonist

Targets
  DRD1

Pathways of the targets
  Neuroactive ligand-receptor interaction (hsa04080)
  Dopaminergic synapse (hsa04728)

Interactions
  Drug interaction

Class
  Neuropsychiatric agent
  DG01472  Dopamine agonist
  DG01467  Dopamine D1-receptor agonist

The drug described above: Adrogolide hydrochloride (USAN)
KEGG drug D02775

Classification
  Drug groups > Neuropsychiatric agent > DG01472  Dopamine agonist > DG01467  Dopamine D1-receptor agonist
  Target-based classification of drugs > G Protein-coupled receptors > Rhodopsin family > Dopamine > DRD1

Comment
  Ergot alkaloid
  Treatment of the symptoms of Parkinson's disease

Cross-references
  CAS: 166591-11-3
  PubChem: 17396933
  LigandBox: D02775
  J-GLOBAL: J693.926K
